GPHA2+GPHB5
Organism: Homo sapiens

Receptors in cell-cell communication lists:
1. TSHR (Thyrotropin receptor): listed by OmniPath ligrecextra; PMID 12045258